A compound

Properties:
- Formula: C20H32O4
- Exact mass: 336.2301
- Mol weight: 336.46

Reactions:
- Arachidonate + Oxygen <=> this compound (R07047, EC 1.13.11.-)

Pathways:
- Arachidonic acid metabolism (map00590)
- Serotonergic synapse (map04726)

Classification:
- Lipids > FA  Fatty acyls > FA03 Eicosanoids > FA0306 Hydroxy/hydroperoxyeicosatetraenoic acids

This compound is 11(R)-HPETE.
KEGG compound C14820
Also called: (5Z,8Z,12E,14Z)-(11R)-Hydroperoxyeicosa-5,8,12,14-tetraenoic acid; (5Z,8Z,12E,14Z)-(11R)-Hydroperoxyicosa-5,8,12,14-tetraenoic acid

Cross-references:
- PubChem: 17395818
- LIPIDMAPS: LMFA03060071
- NIKKAJI: J2.789.468B
